Reaction: Pitavastatin-lactone [side 1] = Pitavastatin-lactone [side 2]
Mass and charge balanced. Transport between compartments.
Compounds:
- Pitavastatin-lactone (MNXM744867; biggM:ptvstlac), C50H42CaF2N2O6, charge 0, SMILES O=C1CC([O-])CC(/C=C/C2=C(C3=CC=C(F)C=C3)C3=CC=CC=C3N=C2C2CC2)O1.O=C1CC([O-])CC(/C=C/C2=C(C3=CC=C(F)C=C3)C3=CC=CC=C3N=C2C2CC2)O1.[Ca+2]

The same reaction in each source database:
- BiGG: Pitavastatin-lactone [model boundary] = Pitavastatin-lactone [extracellular]
- BiGG: Pitavastatin-lactone [cytosol] = Pitavastatin-lactone [endoplasmic reticulum]
- BiGG: Pitavastatin-lactone [extracellular] = Pitavastatin-lactone [cytosol]

Names: Exchange reaction for pravastatin-lactone in hepatic vein; Exit of pravastatin-lactone into hepatic vein

Source identifiers: BiGG EX_ptvstlac_e, BiGG PTVSTLACitr, BiGG PTVSTLACtev
MetaNetX MNXR157077
